leg1.1 (ZFIN:ZDB-GENE-030131-1178)
GO-CAM causal activity model. Organism: Danio rerio.

Annotated activities:
- leg1.1 acts causally upstream of or within digestive system development [mutant phenotype: PMID 21857963]
- leg1.1 acts causally upstream of or within embryonic liver development [mutant phenotype: PMID 25000307]
- leg1.1 acts causally upstream of or within liver development [mutant phenotype: PMID 21857963]
Other statements:
- leg1.1 (located in extracellular region) [direct assay: PMID 21857963]